HDGFL3 (Homo sapiens): relations recorded in Comparative Toxicogenomics Database
This database curates links between chemicals and genes. Its gene-to-gene pairs are inferred by rule, often only because both genes are linked to the same chemical, so the cited papers may not show a direct effect.

HDGFL3 has its expression controlled by NOG [PMID 27188386]; TP53 [PMID 15016801].
HDGFL3 is affected by 5-fluorouracil; CGP 52608 [PMID 28238834]; FR900359 [PMID 37730182]; aflatoxin B1 [PMID 22100608, 23630614, 25378103, 33354967]; all-trans-retinoic acid [PMID 23724009]; aristolochic acid A [PMID 33212167]; benzo[a]pyrene [PMID 32234424, 32417428]; bisphenol A [PMID 29275510, 34186270]; cyclosporin A [PMID 20106945]; dorsomorphin [PMID 27188386]; entinostat [PMID 27188386]; lithium chloride [PMID 15711924]; phenobarbital [PMID 19084549]; picoxystrobin [PMID 33512557]; rotenone [PMID 33512557]; sodium arsenite [PMID 28589171]; trichostatin A [PMID 24935251]; valproic acid [PMID 23179753, 25979313, 26272509, 27188386, 28001369, 29154799].
HDGFL3 is in a complex with RORA.